# Phosphatidylserine decarboxylase proenzyme 3 (PSD3, UniProt A4GNA8)

Organism: Arabidopsis thaliana
EC: 4.1.1.65

## Function
Phosphatidylserine decarboxylase, localized to the endoplasmic reticulum membrane, catalyzes the formation of phosphatidylethanolamine from phosphatidylserine. It requires pyruvate as a cofactor. In Arabidopsis thaliana, it is encoded by 3 differentially expressed genes (PSD1, PSD2, PSD3).

## Reactions catalysed
PS(16:0/16:0) + Hydrogen Ion => PE(16:0/16:0) + Carbon dioxide